Wnt Signaling During Fracture Repair
Wnt Signaling During Fracture Repair. Frank J. Secreto, et al. Curr Osteoporos Rep. ;7(2):64-69. PMC2972700, F1

The “canonical pathway” (center) is stimulated when Wnts bind to Fzd receptors and Lrp5/6 co-receptors. A cytoplasmic complex composed of GSK3β, Axin, and APC is inhibited, allowing cytoplasmic levels of β-catenin levels to rise. Some β-catenin translocates to the nucleus where it associates with Tcf/Lef transcription factors to regulate gene expression. During non-canonical Wnt signaling (left), Wnts bind to a Fzd receptor, Ryk or Ror2, and activate downstream signaling events that do not involve GSK3β or β-catenin. Wnt signaling pathways are inhibited by several mechanisms (right). Secreted frizzled-related proteins (Sfrps) antagonize canonical Wnt signaling by binding the ligands and preventing their association with Fzd receptors. Dkk1 suppresses Wnt signaling by forming a ternary complex with Lrp5/6 and Krm1/2. Sclerostin (Scl) also binds to Lrp5/6, but not Krm1/2, to antagonize canonical Wnt signaling. In the absence of Wnt/Lrp signaling, GSK3β phosphorylates (asterisks) β-catenin, which marks it for ubiquitination and proteosomal degradation.

Candidate Homo sapiens genes, from OCR of the figure and alias matching: SFRP1, LRP5, RYK, ROR2, DKK1, APC, CTNNB1, SRC, LEF1
